Biodegradation pathway of MC-LR by Sphingopyxis sp
Microcystin Contamination in Irrigation Water and Health Risk. Mohammed Haida, et al. Toxins (Basel). 2024 Apr;16(4). PMC11054416, F4

Biodegradation pathway of MC-LR by Sphingopyxis sp. YF1. A potential connection was found between the mlrABCD gene cluster and the paa gene clusters involved in the degradation of phenylacetic acid (PAA). The process of degradation proceeded as follows: sequentially, MC-LR was broken down into linearized MC-LR, Adda, and tetrapeptide. After that, Adda was broken down into PAA, and PAAase was then changed into PAA-CoA. PAA-CoA was further broken down to acetyl coenzyme A (acetyl-CoA) by PaaA homologs PaaG and PaaZ. Ultimately, acetyl-CoA was entirely transformed into CO2 by the tricarboxylic acid (TCA) cycle. Based on available data, it is highly probable that PAA is the subsequent metabolic product resulting from Adda’s conversion to PAA [141]
